Mithramycin DK <=> Mithramycin
KEGG reaction R09354

Equation
Mithramycin DK <=> Mithramycin

Compounds
  Mithramycin (C12389, C52H76O24)
  Mithramycin DK (C18711, C52H74O24)

Substrate-product pairs
  Mithramycin / Mithramycin DK (RC00525)

Pathways
  Biosynthesis of type II polyketide products (map01057)
  Metabolic pathways (map01100)
  Biosynthesis of secondary metabolites (map01110)

Modules
  Mithramycin biosynthesis, 4-demethylpremithramycinone => mithramycin (M00782)

Orthologs
  ketoreductase (mtmW, K15967)

Comment
  ketoreductase, mtmW
